PPP3CB: pathway-derived functional interactions
Reactome functional interaction network. Organism: Homo sapiens.

PPP3CB acts on [activation, catalysis, same complex, shared input] NFATC1.
PPP3CB acts on [activation, catalysis] NFATC4.
PPP3CB acts on [catalysis, same complex, shared input] NFATC2, NFATC3.
PPP3CB acts on [catalysis] PPP1R1B.
PPP3CB acts on and is inhibited (-) by [activation, inhibition] DAPP1.
PPP3CB is acted on by [activation, same complex, same reaction] CALM3.
PPP3CB is acted on by [expression control] EGR1.
PPP3CB is functionally linked, without direction, to [same complex, shared input] AKAP5, ROBO2.
PPP3CB is functionally linked, without direction, to [same complex] PPP3CA, PPP3CC, PPP3R1.
PPP3CB is functionally linked, without direction, to [same reaction] VAV2.
PPP3CB is inhibited by (-) [inhibition] FKBP1A, PPIA.